EC 2.1.1.121: 6-O-methylnorlaudanosoline 5'-O-methyltransferase (BRENDA)
Reaction: S-adenosyl-L-methionine + 6-O-methylnorlaudanosoline = S-adenosyl-L-homocysteine + nororientaline
Class: Transferases > Transferring one-carbon groups > Methyltransferases
Synonyms: Methyltransferase, 6-methylnorlaudanosoline 5'-, (6-O-Methylnorlaudanosoline)-5'-O-methyltransferase
KEGG pathways: Biosynthesis of secondary metabolites; Isoquinoline alkaloid biosynthesis
MetaCyc pathways: papaverine biosynthesis

Rueffer, M.; Nagakura, N.; Zenk, M.H. A highly specific O-methyltransferase for nororientaline synthesis isolated from Argemone platyceras cell cultures (1983), Planta Med., 49, 196-198.
Organisms: Argemone platyceras
Natural substrates and products: S-Adenosyl-L-methionine + 6-O-methylnorlaudanosoline -> ? (the product nororientaline is a precursor of the alkaloid papaverine)
Substrates and products: S-Adenosyl-L-methionine + 6-O-methylnorlaudanosoline -> S-Adenosyl-L-homocysteine + nororientaline
Inhibitors (-): Fe3+ (5 mM, complete inhibition); Hg2+ (5 mM, complete inhibition); iodobenzoate (10 mM, 79% inhibition); NEM (5 mM, 82% inhibition); PCMB (5 mM, 84% inhibition); S-adenosyl-L-homocysteine
KM: 0.05 mM for S-adenosyl-L-methionine; 0.4 mM for 6-O-methylnorlaudanosoline
Source tissue: cell suspension culture
pH optimum: 7.5
Temperature optimum: 35 °C
Thermal stability: 30 °C (half-life: 33 h)
Stability: complete inactivation by freezing even in presence of 30% glycerol
Storage: 4°C, 0.05% NaN3, stable for 4 weeks